# Chromium gluconate Drug Metabolism (SMP0130597, PW132265)

Organism: Homo sapiens
Category: Metabolite Pathway / Metabolic

## Summary
Chromium gluconate is a drug that is not metabolized by the human body as determined by current research and biotransformer analysis. Chromium gluconate passes through the liver and is then excreted from the body mainly through the kidney.

## Proteins
Solute carrier organic anion transporter family member 1B1 (SLCO1B1, Q9Y6L6)

## Compounds and other labels in the diagram
Chromium; Liver

## References
PMID 29126136, PMID 10358072, PMID 10601278, PMID 10644574